Type: synthetic organic

Targets:
1. mitogen-activated protein kinase kinase kinase kinase 1 [MAP4K1] (inhibitor, inhibition; pIC50 9.1; human; PMID 36542759)
2. mitogen-activated protein kinase kinase kinase kinase 3 [MAP4K3] (inhibitor, inhibition; pIC50 7.1; human; PMID 36542759)

Ligand: compound 5i [PMID: 36542759]